# hsa-miR-4476

Organism: Mus musculus
Source: miRTarBase
Content: experimentally tested microRNA to target interactions; genes are those of the organism named

Weak evidence from HITS-CLIP聽, PMID 24038734 (1):
Tnfrsf10b
